5,11-diethyl-5,6,11,12-tetrahydrochrysene-2,8-diol
Mus musculus, Comparative Toxicogenomics Database, MeSH C120076

Interactions in context:
- 5,11-diethyl-5,6,11,12-tetrahydrochrysene-2,8-diol binds to and results in increased activity of ESR1 protein (PMID 15465114)
- 5,11-diethyl-5,6,11,12-tetrahydrochrysene-2,8-diol binds to and results in decreased activity of ESR2 protein (PMID 15465114)

Effects on cell and tissue processes:
- 5,11-diethyl-5,6,11,12-tetrahydrochrysene-2,8-diol inhibits the reaction [terbufos results in increased lipid droplet formation], in 3T3-L1 Cells, Adipocytes (PMID 33872936)
- 5,11-diethyl-5,6,11,12-tetrahydrochrysene-2,8-diol inhibits the reaction [tolclofos-methyl results in increased lipid droplet formation], in 3T3-L1 Cells, Adipocytes (PMID 33872936)
